Pathway figure: Wnt signaling is required for long-term memory formation
Paper: Wnt signaling is required for long-term memory formation. Ying Tan, et al. Cell Rep. ;4(6):1082-1089. PMC4083693, Figure 1
Possible Homo sapiens genes, matched automatically to the figure's text: CDH2, WG, APC, CTNNB1, TEF

Caption: (A) In the absence of Wnt protein, newly synthesized β-catenin (Armadillo in Drosophila) is sequestered by a “destruction complex” which comprises Adenomatosis polyposis coli (Apc), Axin, glycogen synthase kinase 3β (Gsk3β), and Casein Kinase I (CkI). The phosphorylation of β–catenin protein by Gsk3β and CkI targets it for degradation by the proteasome. This keeps β–catenin at a low level in the cytoplasm. The transcription of Wnt target genes is inhibited through the action of T-cell factor/lymphoid enhancer factor (Tcf/Lef) complex. (B) In the presence of Wnt (Wingless is the homologue for Wnt-1 in Drosophila) protein, Wnt binds to the seven-transmembrane-domain protein Frizzled and its co-receptor, low-density lipoprotein receptor-related protein (Lrp) (Arrow in Drosophila). This triggers the activation of Dishevelled (Dvl) and phosphorylation of the cytoplasmic tail of Lrp. The interaction between activated Dvl, the destruction complex, and the docking of Axin to phosphorylated Lrp promotes the disassembly of the destruction complex, allowing β-catenin to accumulate in the cytoplasm. β-catenin then translocates into the nucleus where it activates the transcription of Wnt target genes by binding to the Tcf/Lef complex. β-catenin also binds to the cytoplamic domain of N-cadherin to regulate the cadherin complex, controlling cell-cell adhesion.
